RbkR regulon
Pyrobaculum aerophilum str. IM2, RegPrecise 3

Biological process: Riboflavin biosynthesis
Effector: Flavin mononucleotide
Regulator family: [Other]
Regulator locus tag: PAE2157
Regulog: RbkR - Thermoproteales
Regulator type: Transcription factor
Size: 4 genes in 3 operons
Method: comparative genomics reconstruction; positions are relative to the first gene's start codon

Regulated operons:
- arfB. Sites: AGTCAACAACAGTGTGTA at -82 (score 3.7); TGTAAACATCAGTTGACT at -49 (score 5.5). Genes: arfB (PAE2983): Formamide hydrolase.
- arfA-arfC. Sites: AGTCAACTGATGTTTACA at -55 (score 5.5); TACACACTGTTGTTGACT at -22 (score 3.7). Genes: arfA (PAE2984): GTP cyclohydrolase III (EC 3.5.4.29); arfC (PAE2985): 2,5-diamino-6-ribosylamino-4(3H)-pyrimidinone 5'-phosphate reductase.
- ribB. Sites: AGTGTAAAAAAGTTGACA at -51 (score 4.3); TAGAAAATTAAGTTTACC at -18 (score 4.4). Genes: ribB (PAE2986): 3,4-dihydroxy-2-butanone 4-phosphate synthase.
